Kdo transfer to lipid IVA (Haemophilus) (MetaCyc pathway; reactions matched in BKMS-react)

1. lipid IVA + CMP-beta-Kdo = alpha-Kdo-(2->6)-lipid IVA + CMP
   enzyme: lipid IVA 3-deoxy-D-manno-octulosonic acid transferase (EC 2.4.99.12) [Escherichia coli K-12 waaA; Arabidopsis thaliana KDTA]; (Kdo)-lipid IVA 3-deoxy-D-manno-octulosonic acid transferase (EC 2.4.99.13) [Escherichia coli K-12 waaA; Arabidopsis thaliana KDTA]
   note: natural substrates
   ids: KEGG R04658; MetaCyc KDOTRANS-RXN,RXN-22486; BRENDA BR49179,BS402335,BS423803
2. 3-Deoxy-D-manno-octulosonyl-lipid IV(A) + ATP <=> 4-O-Phospho-alpha-Kdo-(2->6)-lipid IVA + ADP
   enzyme: 3-deoxy-D-manno-octulosonic acid kinase (EC 2.7.1.166)
   note: natural substrates
   ids: MetaCyc RXN-11328
Gene names in square brackets are Swiss-Prot proteins with that EC number.